Canonical Wnt/Beta-catenin signaling pathway
Breast cancer development and progression: Risk factors, cancer stem cells, signaling pathways, genomics, and molecular pathogenesis. Yixiao Feng, et al. Genes Dis. 2018 Jun;5(2):77-106. PMC6147049, Figure 5

Canonical Wnt/β-catenin signaling pathway. Canonical Wnt signaling plays significant roles in many biological and pathological processes such as mammary gland development and breast tumorigenesis. Wnt ligands bind with membrane receptors frizzled and LRPs, attenuating the ubiquitination of β-catenin by β-TrCP. Accumulation of β-catenin allows for nucleus translocation and downstream transcriptional activation. Inhibitors of Wnt signaling such as DKKs and SFRPs function as tumor suppressors by contributing to the degradation of β-catenin, thus impeding the transcription of β-catenin-targeting oncogenes.

Automatic matches of the figure's words to Homo sapiens gene names (unchecked): AN, GSK3B, APC, CCND1, MMP7, CD44, CAT
